Reaction: 1 2 Diacylglycerol L major (MNXM1091587) + 100 ATP (MNXM3) = Phosphatidate (MNXM1093594) + 100 ADP (MNXM40333)
Not balanced or not checked.
Compounds:
- 1 2 Diacylglycerol L major (MNXM1091587; biggM:12dgr_LM)
- ATP (MNXM3; chebi:30616), C10H12N5O13P3, charge -4, SMILES NC1=NC=NC2=C1N=CN2[C@@H]1O[C@H](COP(=O)([O-])OP(=O)([O-])OP(=O)([O-])[O-])[C@@H](O)[C@H]1O
- Phosphatidate (MNXM1093594; biggM:pa_LM)
- ADP (MNXM40333; chebi:456216), C10H12N5O10P2, charge -3, SMILES NC1=NC=NC2=C1N=CN2[C@@H]1O[C@H](COP(=O)([O-])OP(=O)([O-])[O-])[C@@H](O)[C@H]1O

The same reaction in each source database:
- BiGG: ADP C10H12N5O10P2 + H+ + 0.01 Phosphatidate C3840H6824O800P100 = ATP C10H12N5O13P3 + 0.01 1 2 Diacylglycerol  L major  C3840H6924O500

Names: Diacylglycerol kinase (L. major)

Source identifiers: BiGG DAGKm_LM
MetaNetX MNXR155660
